EC 2.1.1.45: thymidylate synthase (BRENDA) (part 1 of 11)
Reaction: 5,10-methylenetetrahydrofolate + dUMP = dihydrofolate + dTMP
Class: Transferases > Transferring one-carbon groups > Methyltransferases
Synonyms: BgDHFR-TS, DHFR-TS, DHFR–TS, dihydrofolate reductase-thymidylate synthase, dTMP synthase, HTS, human TS, methylenetetrahydrofolate:dUMP C-methyltransferase, Thy1, ThyA, thymidylate synthase, thymidylate synthase A, thymidylate synthase-dihydrofolate reductase, thymidylate synthetase, ThyX, TMP synthetase, TMPS, TS, TS-DHFR, TSase, TYMS, Y110A7A.4
BRENDA pathways: pyrimidine metabolism
KEGG pathways: One carbon pool by folate; Pyrimidine metabolism
MetaCyc pathways: dTMP de novo biosynthesis (mitochondrial); folate transformations II (plants); folate transformations III (E. coli); pyrimidine deoxyribonucleosides salvage; pyrimidine deoxyribonucleotides biosynthesis from CTP; pyrimidine deoxyribonucleotides de novo biosynthesis I; pyrimidine deoxyribonucleotides de novo biosynthesis II; pyrimidine deoxyribonucleotides de novo biosynthesis IV; superpathway of pyrimidine deoxyribonucleotides de novo biosynthesis (E. coli)

Protein in Homo sapiens: human [Blakeley 1963, Danenberg 1977, Dolnick 1978, Pattanakitsakul 1984, Zhang 1991, Livi 1994, So 1994, Mahdavian 1999, Fantz 2000, Golos 2001]; studied in [Fridland 1971, Loeble 1972, Bisson 1981, Banerjee 1982, Schiffer 1995, Hekmat-Nejad 1996, Spencer 1997, Jarmula 2000, Gangjee 2008a, Giovannetti 2007, Pillai 2008, Luo 2008, Waldman 2008, Nief 2007, Jason 2007, Curtin 2007, Codacci-Pisanelli 2008, Giovannetti 2008, Yan 2007, Giudice 2007, McGuire 2009, Showalter 2008, Monica 2009, Jason 2008, Bielas 2009]; studied in [Gangjee 2009, Leclerc 2010, Gangjee 2010, Huang 2010, Jarmula 2010, Wang 2010, Cardinale 2010, Luo 2011, Cannazza 2014]; human; neoplastic leukemic CCRF-CEM cells [Lockshin 1979]; HeLa cells [Rode 1979]; neoplastic leukemic CCRF-CEM cells [Nakata 1987]; human; AML cells; MCF-7 breast cancer cells [Radparvar 1988]; HeLa cells; MCF-7 breast cancer cells [Balinska 1991]; MCF-7 breast cancer cells [Voeller 1995]; human sarcome HT1080 cells [Tong 1998]; human colon tumor cell line HCT116/200-10 [Steadman 1999]; human colorectal tumor cell line C [Phan 2000]; TYMS (P04818) (human) [Kawate 2002]; TYMS (P04818) [Lovelace 2007, Gibson 2008, Gangjee 2008b, Lovelace 2009, Wang 2016, Deschamps 2017, Amin 2019, Li 2018, Lu 2019, Heble 2016, Chen 2017, Antosiewicz 2017, Tochowicz 2015, Islam 2018]; patients with advanced colorectal carcinoma [Clamp 2008]; patients with advanced non-small cell lung cancer [Okabe 2008]
Natural substrates and products in Homo sapiens: 5,10-methylenetetrahydrofolate + dUMP -> dihydrofolate + dTMP (key function in DNA synthesis, repair and cell division) [Blakeley 1963, Danenberg 1977, Lockshin 1979, Pattanakitsakul 1984, Zhang 1991, So 1994, Voeller 1995, Tong 1998, Mahdavian 1999]; 5,10-methylenetetrahydrofolate + dUMP -> dihydrofolate + dTMP (biosynthesis of thymidylic acid, only de novo source of thymidine, crucial for DNA replication in every organism) [Blakeley 1963, Fridland 1971, Loeble 1972, Danenberg 1977, Dolnick 1978, Lockshin 1979, Bisson 1981, Radparvar 1988, Livi 1994, So 1994, Voeller 1995, Spencer 1997, Steadman 1999, Golos 2001, Kawate 2002]; 5,10-methylenetetrahydrofolate + dUMP -> dihydrofolate + dTMP [Rode 1979, Banerjee 1982, Nakata 1987, Balinska 1991, Schiffer 1995, Hekmat-Nejad 1996, Fantz 2000, Jarmula 2000, Phan 2000, Wang 2016]; 5,10-methylenetetrahydrofolate + dUMP -> 7,8-dihydrofolate + dTMP [Gangjee 2008a, Lovelace 2007, Gibson 2008, Giovannetti 2007, Clamp 2008, Pillai 2008, Okabe 2008, Codacci-Pisanelli 2008]; N5,N10-methylenetetrahydrofolate + dUMP -> 7,8-dihydrofolate + TMP (during thymidylate synthase inhibition, TMP levels decrease with a subsequent increase in dUTP) [Luo 2008]; 5,10-methylenetetrahydrofolate + dUMP -> 7,8-dihydrofolate + dTMP (during TS inhibition, TMP levels decrease with a subsequent increase in dUTP) [Waldman 2008]; 5,10-methylenetetrahydrofolate + dUMP -> 7,8-dihydrofolate + dTMP (it is a key enzyme for the synthesis of the DNA-specific nucleotide thymidylate) [Nief 2007]; 5,10-methylenetetrahydrofolate + dUMP -> 7,8-dihydrofolate + dTMP (thymidylate synthase catalyses the only de novo pathway to produce thymidylate for DNA replication and repair) [Jason 2007]; 5,10-methylenetetrahydrofolate + dUMP -> 7,8-dihydrofolate + dTMP (TS is a key enzyme in folate metabolism) [Curtin 2007]; 5,10-methylenetetrahydrofolate + dUMP -> 7,8-dihydrofolate + dTMP (inhibition of thymidylate synthase or of DHFR leads to thymineless death of eukaryotic organisms) [Gangjee 2008b]; 5,10-methylenetetrahydrofolate + dUMP -> 7,8-dihydrofolate + dTMP (thymidylate synthase is a key enzyme in the de novo synthesis of dTMP) [Giovannetti 2008]
Substrates and products in Homo sapiens: 5,10-methylene-5,6,7,8-tetrahydrofolate + dUMP -> 7,8-dihydrofolate + dTMP [Blakeley 1963, Hekmat-Nejad 1996]; 5,10-methylenetetrahydrofolate + dUMP <=> dihydrofolate + dTMP (reverse reaction is at least 630times slower than the forward reaction) [Blakeley 1963]; 5,10-methylenetetrahydrofolate + dUMP <=> dihydrofolate + dTMP [Fridland 1971, Loeble 1972, Danenberg 1977, Dolnick 1978, Lockshin 1979, Rode 1979, Bisson 1981, Banerjee 1982, Pattanakitsakul 1984, Nakata 1987, Radparvar 1988, Balinska 1991, Zhang 1991, Livi 1994, So 1994, Schiffer 1995, Voeller 1995, Hekmat-Nejad 1996, Spencer 1997, Tong 1998, Mahdavian 1999, Steadman 1999, Fantz 2000, Jarmula 2000, Phan 2000]; 5,10-methylenetetrahydrofolate + dUMP <=> dihydrofolate + dTMP [Golos 2001, Kawate 2002]; 5,10-methylenetetrahydropteroylpentaglutamate + 2'-deoxyuridylate <=> 7,8-dihydropteroylpentaglutamate + thymidine phosphate [Dolnick 1978, Balinska 1991]; [6R]-methylenetetrahydropteroylglutamate + 2'-deoxyuridylate <=> ? [Radparvar 1988]; [6R]methylenetetrahydropteroyldiglutamate + dUMP <=> 7,8-dihydropteroyldiglutamate + thymidine phosphate [Radparvar 1988]; [6R]methylenetetrahydropteroylheptaglutamate + dUMP <=> 7,8-dihydropteroylheptaglutamate + thymidine phosphate [Radparvar 1988]; [6R]methylenetetrahydropteroylhexaglutamate + dUMP <=> 7,8-dihydropteroylhexaglutamate + thymidine phosphate [Radparvar 1988]; [6R]methylenetetrahydropteroylpentaglutamate + dUMP <=> 7,8-dihydropteroylpentaglutamate + thymidine phosphate [Radparvar 1988]; [6R]methylenetetrahydropteroyltetraglutamate + dUMP <=> 7,8-dihydropteroyltetraglutamate + thymidine phosphate [Radparvar 1988]; [6R]methylenetetrahydropteroyltriglutamate + dUMP <=> 7,8-dihydropteroyltriglutamate + thymidine phosphate [Radparvar 1988]; 5,10-methylenetetrahydropteroylheptaglutamate + 2'-deoxyuridylate <=> 7,8-dihydropteroylheptaglutamate + thymidine phosphate [Balinska 1991]; inhibitors targeted at human TS designed from structures of bacterial TS may not be optimal [Steadman 1999]; N5,10-methylenetetrahydrofolate + 5-hydroxy-2'-deoxyuridine 5'-monophosphate -> 7,8-dihydrofolate + ? [Jarmula 2000]; (6R)-N5,N10-methylene-5,6,7,8-tetrahydrofolate + 2'-deoxyuridylate <=> 7,8-dihydrofolate + 5-methyl-2'-deoxyuridylate [Kawate 2002]; 5,10-methylenetetrahydrofolate + dUMP -> dihydrofolate + dTMP [Lovelace 2007, Showalter 2008, Jason 2008, Bielas 2009, Gangjee 2009, Lovelace 2009, Gangjee 2010, Huang 2010, Jarmula 2010, Wang 2010, Cardinale 2010, Luo 2011, Deschamps 2017, Islam 2018]
Substrates and products in Homo sapiens: 5,10-methylenetetrahydrofolate + dUMP -> 7,8-dihydrofolate + dTMP (mTHF, TS is the sole source of de novo thymidylate which is required for DNA synthesis) [Gibson 2008]; N5,N10-methylenetetrahydrofolate + dUMP -> 7,8-dihydrofolate + TMP [Luo 2008]; 5,10-methylenetetrahydrofolate + dUMP -> 7,8-dihydrofolate + dTMP [Waldman 2008, Nief 2007, Jason 2007, Curtin 2007, Gangjee 2008b, Giovannetti 2008, Yan 2007]; 5,10-methylenetetrahydrofolate + 6-fluoro-dUMP -> ? [Jason 2008]
Cofactors in Homo sapiens: methylenetetrahydrofolate [Tong 1998]; N5,N10-methylenetetrahydrofolate [Mahdavian 1999, Showalter 2008, Jason 2008, Bielas 2009, Gangjee 2009, Lovelace 2009, Wang 2010]; methenyltetrahydrofolate [Gangjee 2008a]
Metals and ions in Homo sapiens: presence of Mg2+ does not enhance reaction rates and has no impact on the transition state structure of hydride transfer [Islam 2018]
Activators (+) in Homo sapiens: 2,3-Dimercaptopropanol (absolute requirement for a thiol, synthetase shows greatly dimished activity in absence) [Blakeley 1963]; KCN [Blakeley 1963]; dithiothreitol [Fridland 1971]; dithiothreitol (enzyme activity is stimulated 2fold by 8-20 mM) [Lockshin 1979]
Inhibitors (-) in Homo sapiens: 5-fluoro-2'-deoxyuridylic acid [Blakeley 1963, Fridland 1971, Danenberg 1977, Bisson 1981, Banerjee 1982, Nakata 1987, Zhang 1991, So 1994, Hekmat-Nejad 1996, Tong 1998, Steadman 1999, Golos 2001]; methotrexate [Blakeley 1963, Dolnick 1978, Bisson 1981, Pattanakitsakul 1984, So 1994, Gangjee 2009, Gangjee 2010]; 5-fluorouridine [Danenberg 1977]; 5-Formyl-2'-deoxyuridylic acid [Danenberg 1977]; 5-Mercapto-2'-deoxyuridylic acid [Danenberg 1977, Spencer 1997, Jarmula 2000]; 5-trifluoromethyl-2'-deoxyuridylic acid [Danenberg 1977]; bromodeoxyuridine [Danenberg 1977]; cytosine arabinoside [Danenberg 1977]; fluoroorotic acid [Danenberg 1977]; Iododeoxyuridine [Danenberg 1977]; methopterin [Dolnick 1978, Nakata 1987]; pteroylmonoglutamate [Dolnick 1978, Radparvar 1988]; 5-fluorouracil [Radparvar 1988, Hekmat-Nejad 1996, Tong 1998, Steadman 1999, Nief 2007, Okabe 2008, Bielas 2009]; pteroyldiglutamate [Radparvar 1988]; Pteroylheptaglutamate [Radparvar 1988]; pteroylhexaglutamate [Radparvar 1988]; pteroylpentaglutamate [Radparvar 1988]; pteroylpolyglutamate [Radparvar 1988]; pteroyltetraglutamate [Radparvar 1988]; Pteroyltriglutamate [Radparvar 1988]; 10-formyl-7,8 dihydrofolate-tetra-gamma-L-glutamate [Balinska 1991]; 10-formyldihydropteroylpentaglutamate [Balinska 1991]; 5,10-methenyltetrahydrofolylhexa-gamma-L-glutamate [Balinska 1991]; dihydropteroylpentaglutamate [Balinska 1991]; 5-hydroseleno-2'-deoxyuridylic acid [Livi 1994]; (S)-2-(5-(((1,2-dihydro3-methyl-1-oxobenzo[f]quinazolin-9-yl)methyl)amino)-1-oxo-2-isoindolinyl)glutaric acid (BW1843U89) [Tong 1998]; ethyl methanesulfonate [Tong 1998]; Thymitaq [Tong 1998]; TomudexR [Tong 1998, Golos 2001]; 5-hydroxy-methyl-2'-deoxyuridine 5'-monophosphate [Jarmula 2000]; (2S)-2-[([4-[(2-amino-6-methyl-4-oxo-4,7-dihydro-3H-pyrrolo[2,3-d]pyrimidin-5-yl)sulfanyl]phenyl]carbonyl)amino]pentanedioic acid (dual inhibitor of thymidylate synthase and dihydrofolate reductase. Comparison with inhibitory effect on Escherichia coli and Toxoplasma gondii enzyme) [Gangjee 2008a]; 10-propargyl-5,8-dideazafolate (PDDF) [Gangjee 2008a]; N-(4-((2-amino-6-methyl-4-oxo-3,4-dihydro-5H-pyrrolo(3,2-d)pyrimidin-5-yl)methyl)benzoyl)-L-glutamic acid [Gangjee 2008a]; N-(4-((2-amino-6-methyl-4-oxo-4,7-dihydro-3H-pyrrolo(2,3-d)pyrimidin-5-yl)thio)benzoyl)-L-glutamic acid [Gangjee 2008a, Gangjee 2008b]; N-[4-[(2-amino-6-methyl-4-oxo-3,4-dihydro-5H-pyrrolo[3,2-d]pyrimidin-5-yl)methyl]benzoyl]-L-glutamic acid (dual inhibitor of thymidylate synthase and dihydrofolate reductase. Comparison with inhibitory effect on Escherichia coli and Toxoplasma gondii enzyme) [Gangjee 2008a]
Inhibitors (-) in Homo sapiens: pemetrexed [Gangjee 2008a, Gangjee 2009, Gangjee 2010]; 1,3-propanediphosphonic acid (allosteric inhibitor of human thymidylate synthase; stabilizes an inactive conformer of loop 181-197. Mixed inhibitor of dUMP, uncompetitive inhibitor versus methylenetetrahydrofolate below 0.00025 mM, noncompetitive above 0.001 mM, respectively. 1,3-Propanediphosphonic acid shows positive cooperativity with antifolate inhibitor ZD9331. It leads to the formation of enzyme tetramers, but not of higher oligomers) [Lovelace 2007]; ZD9331 (antifolate inhibitor, shows positive cooperativity with 1,3-propanediphosphonic acid) [Lovelace 2007]; 5-fluorouracil (but a major mechanism of resistance to 5-fluorouracil is overexpression of thymidylate synthase) [Giovannetti 2007]; OSI-7904L (a liposomal thymidylate synthase inhibitor, a liposomal formulation of OSI-7904 (S)-2-(5-((1,2-dihydro-3-methyl-1-oxobenzo(f)quinazolin-9-yl)methyl)amino-1-oxo-2-isoindolynl)-glutaric acid, administered in combination with oxaliplatin every 21 days in patients with advanced colorectal carcinoma; treatment of patients with advanced colorectal carcinoma, in combination with oxaliplatin. At the highest dose level of OSI-7904L 9 mg/m2, oxaliplatin 130 mg/m2, one of nine patients experienced dose-limiting toxicity of grade 3 oral mucositis with cycle 1 and five further patients required dose reductions. The toxicity profile of stomatitis, diarrhea, nausea, fatigue, sensory neuropathy and skin rash was consistent with that expected for a thymidylate synthase inhibitor/oxaliplatin combination regimen. High interpatient variability with no detectable interaction between OSI-7904L and oxaliplatin) [Clamp 2008]; BGC 9331 (treatment results in concentration-dependent increase in thymidine uptake in FR-positive epidermoid KB cells and in increase of membrane-associated equilibrative nucleoside transporter type 1 levels. Tumor [18F]-fluorothymidine accumulation in KB xenografts increases by more than 2fold with maximal levels at 1 to 4 hours and 4 to 24 hours after drug treatment. Quantitiative changes in tumor [18F]-fluorothymidine uptake are associated with increased tumor dUrd levels. BGC 9331 induces accumulation of [18F]-fluorothymidine uptake in the intestine) [Pillai 2008]; BGC 945 (alpha-folate receptor targeted antifolate TS inhibitor; cyclopenta[g]quinazoline-based inhibitor. Treatment results in concentration-dependent increase in thymidine uptake in FR-positive epidermoid KB cells and in increase of membrane-associated equilibrative nucleoside transporter type 1 levels. Tumor [18F]-fluorothymidine accumulation in KB xenografts increases by more than 2fold with maximal levels at 1 to 4 hours and 4 to 24 hours after drug treatment. Quantitiative changes in tumor [18F]-fluorothymidine uptake are associated with increased tumor dUrd levels) [Pillai 2008]
Inhibitors (-) in Homo sapiens: 5-fluorouracil (5-FU) [Luo 2008]; capecitabine (prodrug of 5-fluorouracil) [Luo 2008]; raltitrexed [Luo 2008, Jason 2008, Gangjee 2009, Gangjee 2010]; raltitrexed (RTX, a folate analog that is a specific inhibitor of TS; treatment can stimulate accurate recombination events in human cells. Gene conversions not associated with crossovers are specifically enhanced severalfold. Recombination events provoked by a double-strand break are not impacted by treatment with raltitrexed, nor is error-prone double-strand break repair via nonhomologous end-joining) [Waldman 2008]; 5'-CGCGGTACGGACACCGCGCG-3' (targets the TS mRNA translation start site TSS and increases the thymidylate synthase gene transcription in HeLa cell) [Jason 2007]; 5-fluorodeoxyuridine (5-FUdR, TS-targeting chemotherapeutic agent) [Jason 2007]; 5-fluorouracil (5-FU, TS-targeting chemotherapeutic agent) [Jason 2007]; pemetrexed (TS-targeting chemotherapeutic agent) [Jason 2007]; raltitrexed (TS-targeting chemotherapeutic agent) [Jason 2007]; 10-propargyl-5,8-dideazafolate (i.e. PDDF. Dual inhibitor of thymidylate synthase and dihydrofolate reductase. Comparison with inhibitory effect on Escherichia coli and Toxoplasma gondii enzyme) [Gangjee 2008b]; 2-amino-5-[(3,4-dichlorophenyl)sulfanyl]-6-methylthieno[2,3-d]pyrimidin-4(3H)-one (dual inhibitor of thymidylate synthase and dihydrofolate reductase. Comparison with inhibitory effect on Escherichia coli and Toxoplasma gondii enzyme) [Gangjee 2008b]; 2-amino-6-methyl-5-(2-naphthylsulfanyl)thieno[2,3-d]pyrimidin-4(3H)-one (dual inhibitor of thymidylate synthase and dihydrofolate reductase. Comparison with inhibitory effect on Escherichia coli and Toxoplasma gondii enzyme) [Gangjee 2008b]; 2-amino-6-methyl-5-[(4-nitrophenyl)sulfanyl]thieno[2,3-d]pyrimidin-4(3H)-one (dual inhibitor of thymidylate synthase and dihydrofolate reductase. Comparison with inhibitory effect on Escherichia coli and Toxoplasma gondii enzyme) [Gangjee 2008b]; N-(4-((2-amino-6-methyl-4-oxo-3,4-dihydrothieno(2,3-d)pyrimidin-5-yl)sulfanyl)benzoyl)-L-glutamic acid [Gangjee 2008b]; N-[4-[(2-amino-6-methyl-4-oxo-3,4-dihydrothieno[2,3-d]pyrimidin-5-yl)sulfanyl]benzoyl]-L-glutamic acid (dual inhibitor of thymidylate synthase and dihydrofolate reductase. Comparison with inhibitory effect on Escherichia coli and Toxoplasma gondii enzyme) [Gangjee 2008b]; pemetrexed (dual inhibitor of thymidylate synthase and dihydrofolate reductase. Comparison with inhibitory effect on Escherichia coli and Toxoplasma gondii enzyme) [Gangjee 2008b]
Inhibitors (-) in Homo sapiens: gefitinib (inhibits the expression of the transcription factor E2F-1, resulting in a down-regulation of thymidylate synthase at the mRNA and protein level; inhibits the expression of the transcription factor E2F-1, resulting in the down-regulation of thymidylate synthase at the mRNA and protein levels) [Okabe 2008]; 5-fluorouracil (WiDr cells: 0.005 mM inhibits growth to 22%, inhibition cannot be potentiated by leucovorin but is rescued by uridine, 0.025 mM inhibits growth to 10%, inhibition can be rescued badly by uridine to an value of 31%, SW-948 and HT-29 cells: 0.005 mM shows an antiproliferative activity that is not affected by leucovorine addition and can be rescued by uridine, 0.1 mM shows a complete inhibition that cannot be rescued by uridine) [Codacci-Pisanelli 2008]; 5FU-LV, combination of 5-fluorouracil and leucovorin [Codacci-Pisanelli 2008]; 5-fluorouracil (transfection with p53 induces resistance to 5-fluorouracil) [Giovannetti 2008]; GW1843U89 [Giovannetti 2008]; nolatrexed (transfection with p53 induces resistance to nolatrexed) [Giovannetti 2008]; pemetrexed (transfection with p53 induces resistance to pemetrexed) [Giovannetti 2008]; raltitrexed (transfection with p53 induces resistance to raltitrexed) [Giovannetti 2008]; 3,3-bis(4-methoxyphenyl)-1H,3H-benzo[de]isochromen-1-one (induces apoptotic cell death in SK-MEL-2 and SK-MEL-28 melanoma cell lines, mediated by downregulation of Bcl-2 protein level and PARP cleavage, and independent of p53 and Bax. Pan-caspases inhibitor Z-VAD-FMK blocks the effect) [Giudice 2007]; 6-bromo-3,3-bis(3-chloro-4-hydroxyphenyl)-1H,3H-benzo[de]isochromen-1-one (induces apoptotic cell death in SK-MEL-2 and SK-MEL-28 melanoma cell lines, mediated by downregulation of Bcl-2 protein level and PARP cleavage, and independent of p53 and Bax. Pan-caspases inhibitor Z-VAD-FMK blocks the effect) [Giudice 2007]; 6-chloro-3,3-bis(4-hydroxyphenyl)-1H,3H-benzo[de]isochromen-1-one (induces apoptotic cell death in SK-MEL-2 and SK-MEL-28 melanoma cell lines, mediated by downregulation of Bcl-2 protein level and PARP cleavage, and independent of p53 and Bax. Pan-caspases inhibitor Z-VAD-FMK blocks the effect) [Giudice 2007]; N-(4-[[(2,4-diaminopteridin-6-yl)methyl](methyl)amino]benzoyl)-gamma-glutamyl-gamma-glutamyl-gamma-glutamyl-gamma-glutamylglutamic acid [McGuire 2009]; N-(4-[[(2,4-diaminopteridin-6-yl)methyl](methyl)amino]benzoyl)-gamma-glutamyl-gamma-glutamylglutamic acid [McGuire 2009]; N-(4-[[(2,4-diaminopteridin-6-yl)methyl](methyl)amino]benzoyl)glutamic acid [McGuire 2009]

References:
[Blakeley 1963] Blakeley, R.L. The biosythesis of thymidylic acid. IV. Further studies on thymidylate synthetase (1963), J. Biol. Chem., 238, 2113-2118.
[Fridland 1971] Fridland, A.; Langenbach, R.J.; Heidelberger, C. Purification of thymidylate synthetase from Ehrlich ascites carcinoma cells (1971), J. Biol. Chem., 246, 7110-7114.
[Loeble 1972] Loeble, R.B.; Dunlap, R.B. Characterization of the subunits of thymidylate synthetase (1972), Biochem. Biophys. Res. Commun., 49, 1671-1677.
[Danenberg 1977] Danenberg, P.V. Thymidylate synthetase - a target enzyme in cancer chemotherapy (1977), Biochim. Biophys. Acta, 473, 73-92.
[Dolnick 1978] Dolnick, B.J.; Cheng, Y.C. Human thymidylate synthetase. II. Derivatives of pteroylmono- and -polyglutamates as substrates and inhibitors (1978), J. Biol. Chem., 253, 3563-3567.
[Lockshin 1979] Lockshin, A.; Moran, R.G.; Danenberg, P.V. Thymidylate synthetase purified to homogeneity from human leukemic cells (1979), Proc. Natl. Acad. Sci. USA, 76, 750-754.
[Rode 1979] Rode, W.; Scanlon, K.J.; Hynes, J.; Bertino, J.R. Purification of mammalian tumor (L1210) thymidylate synthetase by affinity chromatography on stable biospecific adsorbent. Stabilization of the enzyme with neutral detergents (1979), J. Biol. Chem., 254, 11538-11543.
[Bisson 1981] Bisson, L.F.; Thorner, J. Thymidylate synthetase from Saccharomyces cerevisiae. Purification and enzymic properties (1981), J. Biol. Chem., 256, 12456-12462.
[Banerjee 1982] Banerjee, C.K.; Bennett, L.L.; Brockman, R.W.; Sani, B.P.; Temple, C. A convenient procedure for purification of thymidylate synthase from L1210 cells (1982), Anal. Biochem., 121, 275-280.
[Pattanakitsakul 1984] Pattanakitsakul, S.N.; Ruenwongsa, P. Characterization of thymidylate synthetase and dihydrofolate reductase from Plasmodium berghei (1984), Int. J. Parasitol., 14, 513-520.
[Nakata 1987] Nakata, R.; Tsukamoto, I.; Miyoshi, M.; Kojo, S. Purification and characterization of thymidylate synthetase from rat regenerating liver (1987), Biochim. Biophys. Acta, 924, 297-302.
[Radparvar 1988] Radparvar, S.; Houghton, P.J.; Houghton, J.A. Characteristics of thymidylate synthase purified from a human colon adenocarcinoma (1988), Arch. Biochem. Biophys., 260, 342-350.
[Balinska 1991] Balinska, M.; Rhee, M.; Whiteley, J.M.; Priest, D.G.; Galivan, J. Inhibition of mammalian thymidylate synthase by 10-formyltetrahydropteroylpolyglutamate (1991), Arch. Biochem. Biophys., 284, 219-222.
[Zhang 1991] Zhang, H.; Cisneros, R.J.; Deng, W.; Zapf, J.W.; Johnson, L.F.; Dunlap, R.B. Purification and characterization of recombinant mouse thymidylate synthase (1991), Biochim. Biophys. Acta, 1077, 35-46.
[Livi 1994] Livi, L.L.; Edman, U.; Schneider, G.P.; Greene, P.J.; Santi, D.V. Cloning, expression and characterization of thymidylate synthase from Cryptococcus neoformans (1994), Gene, 150, 221-226.
[So 1994] So, N.N.C.; Wong, P.C.L.; Ko, R.C. Angiostrongylus cantonensis: Characterization of thymidylate synthetase (1994), Exp. Parasitol., 79, 526-535.
[Schiffer 1995] Schiffer, C.A.; Clifton, I.J.; Davisson, V.J.; Santi, D.V.; Stroud, R.M. Crystal structure of human thymidylate synthase: a structural mechanism for guiding substrates into the active site (1995), Biochemistry, 34, 16279-16287.
[Voeller 1995] Voeller, D.M.; Changchien, L.M.; Maley, G.F.; Maley, F.; Takechi, T.; Turner, R.E.; Montfort, W.R.; Allegra, C.J.; Chu, E. Characterization of a specific interaction between Escherichia coli thymidylate synthase and Escherichia coli thymidylate synthase mRNA (1995), Nucleic Acids Res., 23, 869-875.
[Hekmat-Nejad 1996] Hekmat-Nejad, M.; Rathod, P.K. Kinetics of Plasmodium flaciparum thymidylate synthase: interactions with high-affinity metabolites of 5-fluoroorotate and D1694 (1996), Antimicrob. Agents Chemother., 40, 1628-1632.
[Spencer 1997] Spencer, H.T.; Villafranca, J.E.; Appleman, J.R. Kinetic scheme for thymidylate synthase from Escherichia coli: determination from measurements of ligand binding, primary and secondary isotope effects, and pre-steady-state catalysis (1997), Biochemistry, 36, 4212-4222.
[Tong 1998] Tong, Y.; Liu-Chen, X.; Ercikan-Abali, E.A.; Capiaux, G.M.; Zhao, S.C.; Banerjee, D.; Bertino, J.R. Isolation and characterization of Thymitaq (AG337) and 5-fluoro-2-deoxyuridylate-resistant mutants of human thymidylate synthase from ethyl methanesulfonate-exposed human sarcoma HT1080 cells (1998), J. Biol. Chem., 273, 11611-11618.
[Mahdavian 1999] Mahdavian, E.; Spencer, H.T.; Dunlap, R.B. Kinetic studies on drug-resistant variants of Escherichia coli thymidylate sythase: Functional effects of amino acid sunstitutions at residue 4 (1999), Arch. Biochem. Biophys., 368, 257-264.
[Steadman 1999] Steadman, D.J.; Spencer, H.T.; Dunlap, R.B.; Berger, S.H. Substitution at residue 214 of human thymidylate synthase alters nucleotide binding and isomerization of ligand-protein complexes (1999), Biochemistry, 38, 5582-5587.
[Fantz 2000] Fantz, C.; Shaw, D.; Jennings, W.; Forsthoefel, A.; Kitchens, M.; Phan, J.; Minor, W.; Lebioda, L.; Berger, F.G.; Spencer, H.T. Drug-resistant variants of Escherichia coli thymidylate synthase: effects of substitutions at Pro-254 (2000), Mol. Pharmacol., 57, 359-366.
[Jarmula 2000] Jarmula, A.; Les, A.; Rode, W. Different activities of 5-hydroxy-dUMP and 5-hydroxymethyl-dUMP in thymidylate synthase-catalyzed reaction in view of molecular modeling and structural studies (2000), Bioorg. Chem., 28, 156-162.
[Phan 2000] Phan, J.; Mahdavian, E.; Nivens, M.C.; Minor, W.; Berger, S.; Spencer, H.T.; Dunlap, R.B.; Lebioda, L. Catalytic cysteine of thymidylate synthase is activated upon substrate binding (2000), Biochemistry, 39, 6969-6978.
[Golos 2001] Golos, B.; Dzik, J.M.; Kazimierczuk, Z.; Ciesla, J.; Zielinski, Z.; Jankowska, J.; Kraszewski, A.; Stawinski, J.; Rode, W.; Shugar, D. Interaction of thymidylate synthase with the 5'-thiophosphates, 5'-dithiophosphates, 5'-H-phosphonates and 5'-S-thiosulfates of 2'-deoxyuridine, thymidine and 5-fluoro-2'-deoxyuridine (2001), Biol. Chem., 382, 1439-1445.
[Kawate 2002] Kawate, H.; Landis, D.M.; Loeb, L.A. Distribution of mutations in human thymidylate synthase yielding resistance to 5-fluorodeoxyuridine (2002), J. Biol. Chem., 277, 36304-36311.
[Gangjee 2008a] Gangjee, A.; Li, W.; Yang, J.; Kisliuk, R.L. Design, synthesis, and biological evaluation of classical and nonclassical 2-amino-4-oxo-5-substituted-6-methylpyrrolo[3,2-d]pyrimidines as dual thymidylate synthase and dihydrofolate reductase inhibitors (2008), J. Med. Chem., 51, 68-76.
[Lovelace 2007] Lovelace, L.L.; Gibson, L.M.; Lebioda, L. Cooperative inhibition of human thymidylate synthase by mixtures of active site binding and allosteric inhibitors (2007), Biochemistry, 46, 2823-2830.
[Gibson 2008] Gibson, L.M.; Lovelace, L.L.; Lebioda, L. The R163K mutant of human thymidylate synthase is stabilized in an active conformation: structural asymmetry and reactivity of cysteine 195 (2008), Biochemistry, 47, 4636-4643.
[Giovannetti 2007] Giovannetti, E.; Backus, H.H.; Wouters, D.; Ferreira, C.G.; van Houten, V.M.; Brakenhoff, R.H.; Poupon, M.F.; Azzarello, A.; Pinedo, H.M.; Peters, G.J. Changes in the status of p53 affect drug sensitivity to thymidylate synthase (TS) inhibitors by altering TS levels (2007), Br. J. Cancer, 96, 769-775.
[Clamp 2008] Clamp, A.R.; Schoeffski, P.; Valle, J.W.; Wilson, R.H.; Marreaud, S.; Govaerts, A.S.; Debois, M.; Lacombe, D.; Twelves, C.; Chick, J.; Jayson, G.C.; Jayson, G.C. A phase I and pharmacokinetic study of OSI-7904L, a liposomal thymidylate synthase inhibitor in combination with oxaliplatin in patients with advanced colorectal cancer (2008), Cancer Chemother. Pharmacol., 61, 579-585.
[Pillai 2008] Pillai, R.G.; Forster, M.; Perumal, M.; Mitchell, F.; Leyton, J.; Aibgirhio, F.I.; Golovko, O.; Jackman, A.L.; Aboagye, E.O. Imaging pharmacodynamics of the alpha-folate receptor-targeted thymidylate synthase inhibitor BGC 945 (2008), Cancer Res., 68, 3827-3834.
[Luo 2008] Luo, Y.; Walla, M.; Wyatt, M.D. Uracil incorporation into genomic DNA does not predict toxicity caused by chemotherapeutic inhibition of thymidylate synthase (2008), DNA Repair, 7, 162-169.
[Waldman 2008] Waldman, B.C.; Wang, Y.; Kilaru, K.; Yang, Z.; Bhasin, A.; Wyatt, M.D.; Waldman, A.S. Induction of intrachromosomal homologous recombination in human cells by raltitrexed, an inhibitor of thymidylate synthase (2008), DNA Repair, 7, 1624-1635.
[Nief 2007] Nief, N.; Le Morvan, V.; Robert, J. Involvement of gene polymorphisms of thymidylate synthase in gene expression, protein activity and anticancer drug cytotoxicity using the NCI-60 panel (2007), Eur. J. Cancer, 43, 955-962.
[Jason 2007] Jason, T.L.; Berg, R.W.; Vincent, M.D.; Koropatnick, J. Antisense targeting of thymidylate synthase (TS) mRNA increases TS gene transcription and TS protein: effects on human tumor cell sensitivity to TS enzyme-inhibiting drugs (2007), Gene Expr., 13, 227-239.
[Curtin 2007] Curtin, K.; Ulrich, C.M.; Samowitz, W.S.; Bigler, J.; Caan, B.; Potter, J.D.; Slattery, M.L. Thymidylate synthase polymorphisms and colon cancer: associations with tumor stage, tumor characteristics and survival (2007), Int. J. Cancer, 120, 2226-2232.
[Gangjee 2008b] Gangjee, A.; Qiu, Y.; Li, W.; Kisliuk, R.L. Potent dual thymidylate synthase and dihydrofolate reductase inhibitors: classical and nonclassical 2-amino-4-oxo-5-arylthio-substituted-6-methylthieno[2,3-d]pyrimidine antifolates (2008), J. Med. Chem., 51, 5789-5797.
[Okabe 2008] Okabe, T.; Okamoto, I.; Tsukioka, S.; Uchida, J.; Iwasa, T.; Yoshida, T.; Hatashita, E.; Yamada, Y.; Satoh, T.; Tamura, K.; Fukuoka, M.; Nakagawa, K. Synergistic antitumor effect of S-1 and the epidermal growth factor receptor inhibitor gefitinib in non-small cell lung cancer cell lines: role of gefitinib-induced down-regulation of thymidylate synthase (2008), Mol. Cancer Ther., 7, 599-606.
[Codacci-Pisanelli 2008] Codacci-Pisanelli, G.; Noordhuis, P.; van der Wilt, C.L.; Peters, G.J. Selective protection by uridine of growth inhibition by 5-fluorouracil (5FU) mediated by 5FU incorporation into RNA, but not the thymidylate synthase mediated growth inhibition by 5FU-leucovorin (2008), Nucleosides Nucleotides Nucleic Acids, 27, 733-739.
[Giovannetti 2008] Giovannetti, E.; Backus, H.H.; Wouters, D.; Peters, G.J. Functional inactivity and mutations of p53 differentially affect sensitivity to 5-fluorouracil and antifolate inhibitors of thymidylate synthase (TS) by altering TS levels in colorectal cancer cells (2008), Nucleosides Nucleotides Nucleic Acids, 27, 740-745.
[Yan 2007] Yan, S.; Niu, R.; Wang, Z.; Lin, X. In vitro selected peptides bind with thymidylate synthase mRNA and inhibit its translation (2007), Sci. China C Life Sci., 50, 630-636.
[Giudice 2007] Giudice, S.; Benassi, L.; Bertazzoni, G.; Costi, M.P.; Gelain, A.; Venturelli, A.; Bernardi, C.; Gualdi, G.; Coppi, A.; Rossi, T.; Giannetti, A.; Magnoni, C. New thymidylate synthase inhibitors induce apoptosis in melanoma cell lines (2007), Toxicol. in Vitro, 21, 240-248.
[McGuire 2009] McGuire, J.J.; Haile, W.H. Metabolism-blocked antifolates as potential anti-rheumatoid arthritis agents: 4-amino-4-deoxy-5,8,10-trideazapteroyl-D,L-4-methyleneglutamic acid (CH-1504) and its analogs (2009), Biochem. Pharmacol., 77, 1161-1172.
[Showalter 2008] Showalter, S.L.; Showalter, T.N.; Witkiewicz, A.; Havens, R.; Kennedy, E.P.; Hucl, T.; Kern, S.E.; Yeo, C.J.; Brody, J.R. Evaluating the drug-target relationship between thymidylate synthase expression and tumor response to 5-fluorouracil. Is it time to move forward? (2008), Cancer Biol. Ther., 7, 986-994.
[Monica 2009] Monica, V.; Scagliotti, G.V.; Ceppi, P.; Righi, L.; Cambieri, A.; Lo Iacono, M.; Saviozzi, S.; Volante, M.; Novello, S.; Papotti, M. Differential thymidylate synthase expression in different variants of large-cell carcinoma of the lung (2009), Clin. Cancer Res., 15, 7547-7552.
[Jason 2008] Jason, T.L.; Figueredo, R.; Ferguson, P.J.; Vincent, M.D.; Berg, R.W.; Koropatnick, J. ODN 491, a novel antisense oligodeoxynucleotide that targets thymidylate synthase, exerts cell-specific effects in human tumor cell lines (2008), DNA Cell Biol., 27, 229-240.
[Bielas 2009] Bielas, J.H.; Schmitt, M.W.; Icreverzi, A.; Ericson, N.G.; Loeb, L.A. Molecularly evolved thymidylate synthase inhibits 5-fluorodeoxyuridine toxicity in human hematopoietic cells (2009), Hum. Gene Ther., 20, 1703-1707.
[Gangjee 2009] Gangjee, A.; Li, W.; Kisliuk, R.L.; Cody, V.; Pace, J.; Piraino, J.; Makin, J. Design, synthesis, and X-ray crystal structure of classical and nonclassical 2-amino-4-oxo-5-substituted-6-ethylthieno[2,3-d]pyrimidines as dual thymidylate synthase and dihydrofolate reductase inhibitors and as potential antitumor agents (2009), J. Med. Chem., 52, 4892-4902.
[Leclerc 2010] Leclerc, G.J.; Mou, C.; Leclerc, G.M.; Mian, A.M.; Barredo, J.C. Histone deacetylase inhibitors induce FPGS mRNA expression and intracellular accumulation of long-chain methotrexate polyglutamates in childhood acute lymphoblastic leukemia: implications for combination therapy (2010), Leukemia, 24, 552-562.
[Lovelace 2009] Lovelace, L.L.; Johnson, S.R.; Gibson, L.M.; Bell, B.J.; Berger, S.H.; Lebioda, L. Variants of human thymidylate synthase with loop 181-197 stabilized in the inactive conformation (2009), Protein Sci., 18, 1628-1636.
[Gangjee 2010] Gangjee, A.; Jain, H.D.; Phan, J.; Guo, X.; Queener, S.F.; Kisliuk, R.L. 2,4-Diamino-5-methyl-6-substituted arylthio-furo[2,3-d]pyrimidines as novel classical and nonclassical antifolates as potential dual thymidylate synthase and dihydrofolate reductase inhibitors (2010), Bioorg. Med. Chem., 18, 953-961.
[Huang 2010] Huang, X.; Gibson, L.M.; Bell, B.J.; Lovelace, L.L.; Pena, M.M.; Berger, F.G.; Berger, S.H.; Lebioda, L. Replacement of Val3 in human thymidylate synthase affects its kinetic properties and intracellular stability (2010), Biochemistry, 49, 2475-2482.
[Jarmula 2010] Jarmula, A.; Fraczyk, T.; Cieplak, P.; Rode, W. Mechanism of influence of phosphorylation on serine 124 on a decrease of catalytic activity of human thymidylate synthase (2010), Bioorg. Med. Chem., 18, 3361-3370.
[Wang 2010] Wang, Z.; Kohen, A. Thymidylate synthase catalyzed H-transfers: two chapters in one tale (2010), J. Am. Chem. Soc., 132, 9820-9825.
[Cardinale 2010] Cardinale, D.; Salo-Ahen, O.; Guaitoli, G.; Ferrari, S.; Venturelli, A.; Franchini, S.; Battini, R.; Ponterini, G.; Wade, R.; Costi, M. Design and characterization of a mutation outside the active site of human thymidylate synthase that affects ligand binding (2010), Protein Eng., 23, 81-89.
[Luo 2011] Luo, B.; Repalli, J.; Yousef, A.M.; Johnson, S.R.; Lebioda, L.; Berger, S.H. Human thymidylate synthase with loop 181-197 stabilized in an inactive conformation: ligand interactions, phosphorylation, and inhibition profiles (2011), Protein Sci., 20, 87-94.
[Cannazza 2014] Cannazza, G.; Cazzato, A.S.; Marraccini, C.; Pavesi, G.; Pirondi, S.; Guerrini, R.; Pela, M.; Frassineti, C.; Ferrari, S.; Marverti, G.; Ponterini, G.; Costi, M.P. Internalization and stability of a thymidylate synthase peptide inhibitor in ovarian cancer cells (2014), J. Med. Chem., 57, 10551-10556.
[Wang 2016] Wang, N.; McCammon, J.A. Substrate channeling between the human dihydrofolate reductase and thymidylate synthase (2016), Protein Sci., 25, 79-86 .
[Deschamps 2017] Deschamps, P.; Rety, S.; Bareille, J.; Leulliot, N. Crystal structure of the active form of native human thymidylate synthase in the absence of bound substrates (2017), Acta Crystallogr. Sect. F, 73, 336-341 .
[Amin 2019] Amin, L.H.T.; Shawer, T.Z.; El-Naggar, A.M.; El-Sehrawi, H.M.A. Design, synthesis, anticancer evaluation and docking studies of new pyrimidine derivatives as potent thymidylate synthase inhibitors (2019), Bioorg. Chem., 91, 103159 .
[Li 2018] Li, X.Y.; Liang, J.W.; Mohamed O, K.; Zhang, T.J.; Lu, G.Q.; Meng, F.H. Design, synthesis and biological evaluation of N-phenyl-(2,4-dihydroxypyrimidine-5-sulfonamido)benzoyl hydrazide derivatives as thymidylate synthase (TS) inhibitors and as potential antitumor drugs (2018), Eur. J. Med. Chem., 154, 267-279 .
[Lu 2019] Lu, G.Q.; Li, X.Y.; Mohamed O, K.; Wang, D.; Meng, F.H. Design, synthesis and biological evaluation of novel uracil derivatives bearing 1, 2, 3-triazole moiety as thymidylate synthase (TS) inhibitors and as potential antitumor drugs (2019), Eur. J. Med. Chem., 171, 282-296 .
[Heble 2016] Heble, N.; Mavillapalli, R.; Selvaraj, R.; Jeyabalan, S. Molecular docking studies of phytoconstituents identified in Crocus sativus, Curcuma longa, Cassia occidentalis and Moringa oleifera on thymidylate synthase - An enzyme target for anti-cancer activity (2016), J. Appl. Pharm. Sci., 6, 131-135 .
[Chen 2017] Chen, D.; Jansson, A.; Sim, D.; Larsson, A.; Nordlund, P. Structural analyses of human thymidylate synthase reveal a site that may control conformational switching between active and inactive states (2017), J. Biol. Chem., 292, 13449-13458 .
[Antosiewicz 2017] Antosiewicz, A.; Jarmula, A.; Przybylska, D.; Mosieniak, G.; Szczepanowska, J.; Kowalkowska, A.; Rode, W.; Ciesla, J. Human dihydrofolate reductase and thymidylate synthase form a complex in vitro and co-localize in normal and cancer cells (2017), J. Biomol. Struct. Dyn., 35, 1474-1490 .
[Tochowicz 2015] Tochowicz, A.; Santucci, M.; Saxena, P.; Guaitoli, G.; Trande, M.; Finer-Moore, J.; Stroud, R.; Costi, M. Alanine mutants of the interface residues of human thymidylate synthase decode key features of the binding mode of allosteric anticancer peptides (2015), J. Med. Chem., 58, 1012-1018 .
[Islam 2018] Islam, Z.; Gurevic, I.; Strutzenberg, T.S.; Ghosh, A.K.; Iqbal, T.; Kohen, A. Bacterial versus human thymidylate synthase Kinetics and functionality (2018), PLoS ONE, 13, e0196506 .